Inner membrane protein YidH (yidH, b3676, UniProt P0ADM0)

Organism: Escherichia coli K-12 MG1655
General function: response to oxidative stress

Gene Ontology:
Function: integral component of membrane; plasma membrane; response to oxidative stress